# STYXL1
Organism: Homo sapiens
Identifier: Q9Y6J8
Protein name: Serine/threonine/tyrosine-interacting-like protein 1

Regulation collected from pathway and interaction resources:
- TGFBR1 (TGF-beta receptor type-1) acts on STYXL1 [HPRD, PhosphoPoint; PMID 15761153]
- AR (Androgen receptor) regulates transcription of STYXL1 [HTRIdb; PMID 20610535]

Intercellular roles and location: intracellular, transmembrane